SCF(Cyclin F) controls controls genome integrity and DNA repair through RRM2 degradation (Human)
Organism: Homo sapiens
Type: Gene Ontology causal activity model
Gene products: CCNF, RBX1, RRM2, SKP1

Activities:
1. ubiquitin ligase complex scaffold activity, enabled by SKP1 [PMID 15145941]
   input: CCNF [PMID 20596027]; RBX1 [PMID 20596027]
   occurs in: centrosome [PMID 20596027]
   part of: SCF-dependent proteasomal ubiquitin-dependent protein catabolic process [PMID 15103331]
   directly positively regulates (+) step 2 (CCNF ubiquitin-like ligase-substrate adaptor activity) [PMID 15145941]
2. ubiquitin-like ligase-substrate adaptor activity, enabled by CCNF [PMID 20596027]
   input: RRM2 [PMID 22632967]
   occurs in: centrosome [GO_REF:0000052]
   part of: SCF-dependent proteasomal ubiquitin-dependent protein catabolic process [PMID 20596027]
   provides input for step 3 (RBX1 ubiquitin protein ligase activity) [PMID 20596027]
3. ubiquitin protein ligase activity, enabled by RBX1 [PMID 11027288]
   input: RRM2 [PMID 22632967]
   occurs in: centrosome [PMID 20596027]
   part of: protein K48-linked ubiquitination (part of SCF-dependent proteasomal ubiquitin-dependent protein catabolic process) [PMID 15103331]
   directly negatively regulates (-) step 4 (RRM2 ribonucleoside-diphosphate reductase activity, thioredoxin disulfide as acceptor) [PMID 11027288]
4. ribonucleoside-diphosphate reductase activity, thioredoxin disulfide as acceptor, enabled by RRM2 [PMID 1627826]
   occurs in: nucleus [PMID 22632967]
   part of: DNA repair [PMID 22632967]